An enzyme class
Reactions measured:
- NAD+ + D-Mannitol 1-phosphate <-> beta-D-Fructose 6-phosphate + NADH + H+
- NAD+ + D-Mannitol 1-phosphate <-> NADH + H+ + D-Fructose 6-phosphate

EC 1.1.1.17, mannitol-1-phosphate 5-dehydrogenase (SABIO-RK enzyme)
Other names: D-mannitol-1-phosphate:NAD+ 5-oxidoreductase; hexose reductase; mannitol 1-phosphate dehydrogenase; D-mannitol-1-phosphate dehydrogenase; fructose 6-phosphate reductase
Class: Oxidoreductases > Acting on the CH-OH group of donors > With NAD(+) or NADP(+) as acceptor